WWOX (Homo sapiens): relations recorded in Comparative Toxicogenomics Database
This database curates links between chemicals and genes. Its gene-to-gene pairs are inferred by rule, often only because both genes are linked to the same chemical, so the cited papers may not show a direct effect.

WWOX has its expression controlled by INS [PMID 28628672]; NOG [PMID 27188386].
WWOX is affected by 17beta-estradiol [PMID 27026707]; 3-isobutyl-1-methyl-7H-xanthine [PMID 28628672]; 4,4'-sulfonyldiphenol [PMID 31601247]; 5-aza-2'-deoxycytidine [PMID 17019711, 17200365, 23618899]; Aflatoxin B2 alpha [PMID 30157460]; Arsenic [PMID 25304211]; Arsenic Trioxide [PMID 20458559]; Lasiocarpine [PMID 32234424, 35690182]; N-Nitrosopyrrolidine [PMID 32234424, 35690182]; O-methyleugenol [PMID 32234424, 35690182]; U0126 [PMID 23618899]; acrylamide [PMID 28959563, 32763439]; aflatoxin B1 [PMID 20106945, 21632981, 21641981, 22100608, 23630614, 30157460 and 4 more]; all-trans-retinoic acid [PMID 33167477]; aristolochic acid A [PMID 33212167]; benzo[a]pyrene [PMID 19770486, 20064835, 20106945, 20713471, 21632981, 21871943 and 6 more]; benzo[a]pyrene diol epoxide I [PMID 26238291]; benzo[e]pyrene [PMID 30157460]; bisphenol A [PMID 22576693, 28505145, 28628672, 30816183, 31601247, 32528016]; cannabidiol [PMID 27932991]; carbamazepine [PMID 25979313]; copper(II) sulfate [PMID 19549813]; dexamethasone [PMID 28628672]; dorsomorphin [PMID 27188386]; entinostat [PMID 26272509, 27188386].
WWOX is affected by ethyl methanesulfonate [PMID 23649840]; formaldehyde [PMID 23649840, 27664576]; fulvestrant [PMID 31601247]; hydrogen peroxide [PMID 18951874, 20044591]; indometacin [PMID 28628672]; menadione [PMID 20044591]; methapyrilene [PMID 30157460]; methyl methanesulfonate [PMID 23649840, 26011545]; ozone [PMID 35430440]; paracetamol [PMID 26690555]; quercitrin [PMID 25193878]; silicon dioxide [PMID 25351596, 25895662]; sodium arsenite [PMID 23618899, 28589171, 29319823]; sunitinib [PMID 31533062]; theophylline [PMID 18951874]; trichostatin A [PMID 17019711]; triclosan [PMID 30510588]; valproic acid [PMID 17292431, 23179753, 24935251, 25979313, 26272509, 27188386 and 1 more]; vorinostat [PMID 27188386].